spirapril
Rattus norvegicus, Comparative Toxicogenomics Database, MeSH C052555

Spirapril results in increased expression of mRNA:
- Ren (PMID 1764812)

Spirapril results in increased expression of protein:
- Ren (PMID 1764812)

Interactions in context:
- spirapril promotes the reaction [2-hexynyladenosine-5'-N-ethylcarboxamide results in increased expression of REN protein] (PMID 9300315)
- spirapril inhibits the reaction [SLC15A2 protein results in increased uptake of glycylsarcosine] (PMID 18713951)

Effects on cell and tissue processes:
- spirapril promotes the reaction [2-hexynyladenosine-5'-N-ethylcarboxamide results in decreased regulation of blood pressure], in Cardiovascular System (PMID 9300315)
- spirapril results in decreased regulation of blood pressure, in Cardiovascular System (PMID 1764812, 9300315)
